MCU-Dependent mROS Generation Regulates Cell Metabolism and Cell Death Modulated by the AMPK/PGC-1A/SIRT3 Signaling Pathway
MCU-Dependent mROS Generation Regulates Cell Metabolism and Cell Death Modulated by the AMPK/PGC-1α/SIRT3 Signaling Pathway. Yuxin Wang, et al. Front Med (Lausanne). 2021;8:674986. PMC8299052, F1

The structure of the MCU complex. This compound, localized at the inner membrane of the mitochondria, consists of the pore-forming subunit and regulator subunits, including MICU1, MICU2, EMRE, MCUR1, and MCUb. The most important function of MCU is mediating mitochondrial calcium uptake.

Possible Homo sapiens genes, matched automatically to the figure's text: MICU2, MICU1, MCUR1, MCU, MCUB
Possible Mus musculus genes, matched automatically to the figure's text: Micu2, Micu1, Mcur1, Mcu, Mcub
